# probable type II secretion system protein (PA1382); also called xqhB

Organism: Pseudomonas aeruginosa PAO1
Location: Outer Membrane
General function: protein secretion